Reaction: reduced [NADPH--hemoprotein reductase] (MNXM1090405) + progesterone (MNXM730474) + O2 (MNXM735438) = oxidized [NADPH--hemoprotein reductase] (MNXM1090406) + 21-hydroxyprogesterone (MNXM730534) + H2O (WATER)
Not balanced or not checked.
Compounds:
- reduced [NADPH--hemoprotein reductase] (MNXM1090405; rheaG:11964)
- progesterone (MNXM730474; chebi:17026), C21H30O2, charge 0, SMILES CC(=O)[C@H]1CC[C@H]2[C@@H]3CCC4=CC(=O)CC[C@]4(C)[C@H]3CC[C@]12C
- O2 (MNXM735438; chebi:15379), O2, charge 0, SMILES O=O
- oxidized [NADPH--hemoprotein reductase] (MNXM1090406; rheaG:11965)
- 21-hydroxyprogesterone (MNXM730534; chebi:16973), C21H30O3, charge 0, SMILES C[C@]12CC[C@H]3[C@@H](CCC4=CC(=O)CC[C@@]43C)[C@@H]1CC[C@@H]2C(=O)CO
- H2O (WATER; mnx:WATER), H2O, charge 0, SMILES [H]O[H]

The same reaction in each source database:
- Rhea: progesterone + reduced [NADPH--hemoprotein reductase] + O2 = 21-hydroxyprogesterone + oxidized [NADPH--hemoprotein reductase] + H2O + H(+)

Names: steroid 21-monooxygenase
EC numbers: 1.14.14.16 (steroid 21-monooxygenase)
Source identifiers: Rhea 50304
MetaNetX MNXR169479
